Abca2 (MGI:MGI:99606)
GO-CAM causal activity model. Organism: Mus musculus.

Annotated activities:
- Abca2 acts causally upstream of or within cholesterol metabolic process [sequence orthology: GO_REF:0000008]
Other statements:
- Abca2 (located in lysosomal membrane) [sequence orthology: GO_REF:0000008]